Iminoaspartate + H2O <=> Oxaloacetate + Ammonia
KEGG reaction R13023

[Equation]
Iminoaspartate + H2O <=> Oxaloacetate + Ammonia

[Compounds]
  H2O (C00001, H2O)
  Ammonia (C00014, NH3)
  Oxaloacetate (C00036, C4H4O5)
  Iminoaspartate (C05840, C4H5NO4)

[Substrate-product pairs]
  Oxaloacetate / Iminoaspartate (RC03275)

[Enzymes]
  aspartate dehydrogenase (EC 1.4.1.21)

[Comment]
  spontaneous
  the second step of two-step reaction (see R07164, R07410+R13023 / R07165, R07407+R13023)
